MNXR179789: R_L_Proline_2_oxoglutarate_oxygen_oxidoreductase__4_hydroxylating_

Reaction: L-proline + 2-oxoglutarate + 2 O2 = CO2 + succinate + trans-4-hydroxy-L-proline
Not balanced or not checked.
Compounds:
- L-proline (MNXM114; chebi:60039), C5H9NO2, charge 0, SMILES O=C([O-])[C@@H]1CCC[NH2+]1
- 2-oxoglutarate (MNXM1368744; chebi:16810), C5H4O5, charge -2, SMILES O=C([O-])CCC(=O)C(=O)[O-]
- O2 (MNXM735438; chebi:15379), O2, charge 0, SMILES O=O
- CO2 (MNXM13; chebi:16526), CO2, charge 0, SMILES O=C=O
- succinate (MNXM25; chebi:30031), C4H4O4, charge -2, SMILES O=C([O-])CCC(=O)[O-]
- trans-4-hydroxy-L-proline (MNXM736064; chebi:58375), C5H9NO3, charge 0, SMILES O=C([O-])[C@@H]1C[C@@H](O)C[NH2+]1

The same reaction in each source database:
- ModelSEED rxn31415 (R_L_Proline_2_oxoglutarate_oxygen_oxidoreductase__4_hydroxylating_; R_L_Proline_2_oxoglutarate_oxygen_oxidoreductase_4_hydroxylating_; R_R01252_c): 2 O2 + 2-Oxoglutarate + L-Proline = CO2 + Succinate + trans-4-Hydroxy-L-proline
